Bisphenol A: biotransformation pathway (enviPath, EAWAG-BBD)

Bisphenol A is widely used as a monomer for the production of polymers, such as epoxy resins and polycarbonate plastics. These plastics are used in many food and drink packaging applications. When the resins are inert materials, they are commonly used as lacquers to coat metal products such as food cans, bottle tops and water supply pipes. More information on this compound can be found at the Bisphenol A website from the Bisphenol A Global Industry Group and the Bisphenol A page at the Hormone Disrupting Compounds site. Bisphenol A is metabolized by a Gram-negative aerobic bacterium (strain MV1) via a novel pathway involving oxidative skeletal rearrangement. The metabolism involves two primary pathways: a minor pathway, in which Bisphenol A is first oxidized to a triol, and a major pathway, in which Bisphenol A is metabolized to form the intermediates 4-hydroxybenzoate and 4-hydroxyacetophenone that are converted to carbon dioxide and biomass ([http://www.ncbi.nlm.nih.gov/pubmed/8125948|Spivack et al., 1994]). Sphingobium xenophagium Bayram and Sphingomonas sp. strain TTNP3 can metabolize bisphenol A by an ipso-substitution mechanism that involves ring hydroxylation at the site of the substituent. This proposed hydroxylation product can be cleaved to form hydroquinone and a proposed 2-(4-hydroxyphenyl)-isopropyl cation. The cation can be transformed to 4-(2-hydroxypropan-2-yl)phenol, which can eliminate water to form 4-isopropenylphenol. 4-Isopropenylphenol can be reduced to 4-isopropylphenol. These are the reactions found in both organisms. There are other possible routes (not shown here), including formation of a 2-(4-hydroxyphenyl)-isopropyl anion instead of the cation, to the above products, and other side reactions occur in one organism or the other ([http://www.ncbi.nlm.nih.gov/pubmed/17886831|Gabriel et al., 2007], [http://www.ncbi.nlm.nih.gov/pubmed/17557840|Kolvenbach et al., 2007]). Sphingobium fuliginis TIK-1 can metabolize and grow on 4-isopropylphenol. S. fuliginis is proposed to hydroxylate 4-ispropylphenol to 4-isopropylcatechol, which is metabolized by a meta-cleavage pathway. 3-Methyl-2-butanone was the major degradation product observed ([http://www.ncbi.nlm.nih.gov/pubmed/20802076|Toyama et al., 2010]).